Protein: Acly (ATP citrate lyase)
Species: Mus musculus
Database: PhosphoSitePlus regulatory sites
Protein type: Carbohydrate Metabolism - citrate (TCA) cycle; EC 2.3.3.8; Lyase; Transferase
UniProt: Q91V92

Modified sites with a known effect (2):
- S455 phosphorylation: PAPSRTAsFSESRAD | process: transcription, inhibited | PMID 33865855
- H750 phosphorylation: SSEVQFGhAGACANQ | domain Ligase_CoA | function: enzymatic activity, induced | note: important for cell viability | PMID 18656514
